Brassinosteroid biosynthesis (pathway)

ModelSEED model template for Gram-positive bacteria, version 7. Each reaction is followed by the functional roles that bring it into a model.

Campesterol <=> Campest-4-en-3beta-ol (rxn07271; gapfilling)
NAD + Campest-4-en-3beta-ol <=> NADH + H+ + Campest-4-en-3-one (rxn07272; gapfilling)
NADPH + H+ + Campest-4-en-3-one <=> NADP + 5alpha-Campestan-3-one (rxn07273; conditional)
NADPH + O2 + H+ + 5alpha-Campestan-3-one => H2O + NADP + 22alpha-Hydroxy-5alpha-campestan-3-one (rxn07286; conditional)
NADPH + H+ + 22alpha-Hydroxy-campest-4-en-3-one <=> NADP + 22alpha-Hydroxy-5alpha-campestan-3-one (rxn07280; conditional)
NADPH + O2 + H+ + 6-Oxocampestanol => H2O + NADP + Cathasterone (rxn07274; conditional)
NADPH + O2 + H+ + Campesterol => H2O + NADP + 22alpha-Hydroxy-campesterol (rxn07278; conditional)
NADPH + O2 + H+ + Campestanol => H2O + NADP + 6-Deoxocathasterone (rxn07287; conditional)
O2 + 6-Deoxoteasterone => H2O + Teasterone (rxn07288; gapfilling)
O2 + 3-Dehydro-6-deoxoteasterone => H2O + 3-Dehydroteasterone (rxn07289; gapfilling)
O2 + 6-Deoxotyphasterol => H2O + Typhasterol (rxn07290; gapfilling)
2 H+ + 5alpha-Campestan-3-one <=> Campestanol (rxn07298; gapfilling)
NADPH + O2 + H+ + Campest-4-en-3-one => H2O + NADP + 22alpha-Hydroxy-campest-4-en-3-one (rxn07285; conditional)